Cytochrome c assembly in Shouchella clausii (strain KSM-K16) (Alkalihalobacillus clausii)

Class: Protein modification

Member: Probable thiol-disulfide oxidoreductase ResA, gene resA (ABC1832), UniProt Q5WGY8
  Location: Cell membrane; Single-pass type II membrane protein
  Function: Thiol-disulfide oxidoreductase which is required in disulfide reduction during c-type cytochrome synthesis. May accept reducing equivalents from CcdA, leading to breakage of disulfide bonds in apocytochrome c; following this reduction heme can be covalently attached (By similarity).
